Pathway: purine nucleotide biosynthesis
Organism: Salmonella choleraesuis (strain SC-B67)

Class: Purine metabolism

Regulator: HTH-type transcriptional repressor PurR, gene purR (SCH_1449), UniProt Q57PK6
  Function: Is the main repressor of the genes involved in the de novo synthesis of purine nucleotides, regulating purB, purC, purEK, purF, purHD, purL, purMN and guaBA expression. PurR is allosterically activated to bind its cognate DNA by binding the purine corepressors, hypoxanthine or guanine, thereby effecting transcription repression.
